Reaction class: C1c-C4a:C1b-*:C6a+O1a-C6a+O4a
KEGG reaction class RC00308 (atom-type changes at the reaction centre, the different atoms and the matched atoms)

## Substrate-product pairs
Glyoxylate / (S)-Malate
Glyoxylate / 4-Hydroxy-2-oxoglutarate
Glyoxylate / 2-Hydroxyglutarate
Glyoxylate / L-Malyl-CoA
Glyoxylate / (4R)-4-Hydroxy-2-oxoglutarate
Glyoxylate / (4S)-4-Hydroxy-2-oxoglutarate

## Reactions
4-Hydroxy-2-oxoglutarate <=> Pyruvate + Glyoxylate (R00470)
(4R)-4-Hydroxy-2-oxoglutarate <=> Pyruvate + Glyoxylate (R00471)
(S)-Malate + CoA <=> Acetyl-CoA + H2O + Glyoxylate (R00472)
L-Malyl-CoA <=> Acetyl-CoA + Glyoxylate (R00473)
2-Hydroxyglutarate + CoA <=> Propanoyl-CoA + H2O + Glyoxylate (R00932)
(4S)-4-Hydroxy-2-oxoglutarate <=> Pyruvate + Glyoxylate (R10283)

## Pathways
Arginine and proline metabolism (rn00330)
Glyoxylate and dicarboxylate metabolism (rn00630)
C5-Branched dibasic acid metabolism (rn00660)
Methane metabolism (rn00680)
Other carbon fixation pathways (rn00720)
Metabolic pathways (rn01100)
Biosynthesis of secondary metabolites (rn01110)
Microbial metabolism in diverse environments (rn01120)
Carbon metabolism (rn01200)

## Orthologs
2-dehydro-3-deoxyphosphogluconate aldolase / (4S)-4-hydroxy-2-oxoglutarate aldolase [EC:4.1.2.14 4.1.3.42] (K01625)
malate synthase [EC:2.3.3.9] (K01638)
malyl-CoA/(S)-citramalyl-CoA lyase [EC:4.1.3.24 4.1.3.25] (K08691)
4-hydroxy-2-oxoglutarate aldolase [EC:4.1.3.16] (K18123)
bifunctional (S)-malyl-CoA lyase/thioesterase [EC:4.1.3.24 3.1.2.30] (K19282)
